Reaction: L-threonyl-[protein] + N-acetyl-D-galactosamine = a 3-O-[N-acetyl-alpha-D-galactosaminyl]-L-threonyl-[protein] + H2O
Not balanced or not checked.
Compounds:
- L-threonyl-[protein] (MNXM1090235; rheaG:11060)
- N-acetyl-D-galactosamine (MNXM1105933; chebi:28037), C8H15NO6, charge 0, SMILES CC(=O)N[C@H]1C(O)O[C@H](CO)[C@H](O)[C@@H]1O
- a 3-O-[N-acetyl-alpha-D-galactosaminyl]-L-threonyl-[protein] (MNXM1090347; rheaG:11689)
- H2O (WATER; mnx:WATER), H2O, charge 0, SMILES [H]O[H]

The same reaction in each source database:
- Rhea: a 3-O-[N-acetyl-alpha-D-galactosaminyl]-L-threonyl-[protein] + H2O = N-acetyl-D-galactosamine + L-threonyl-[protein]

Names: exo-acting protein-alpha-N-acetylgalactosaminidase
EC numbers: 3.2.1.217 (exo-acting protein-alpha-N-acetylgalactosaminidase)
Source identifiers: Rhea 70559
MetaNetX MNXR201475
